Rifamycin (USAN/INN)
KEGG drug D02549
Also called: Rifamycin SV

Properties:
Formula: C37H47NO12
Exact mass: 697.3098
Mol weight: 697.77
Type: PK
Source: Amycolatopsis mediterranei
Sequence: 0 Ahb  1 Mtn  2 Man  3 Mtd  4 Mtk  5 Mtk  6 Mtk  7 Mtk  8 Mtd 9 Mad  10 Mtn

Efficacy:
Antibacterial (tuberculostatic)

Interactions:
Biosynthesis
map01051  Biosynthesis of ansamycins

Class:
Antibacterial
DG01966  Antitubercular
DG01598  Rifamycin antibiotic

Classification:
Anatomical Therapeutic Chemical (ATC) classification > A ALIMENTARY TRACT AND METABOLISM > A07 ANTIDIARRHEALS, INTESTINAL ANTIINFLAMMATORY/ANTIINFECTIVE AGENTS > A07A INTESTINAL ANTIINFECTIVES > A07AA Antibiotics > A07AA13 Rifamycin
Anatomical Therapeutic Chemical (ATC) classification > D DERMATOLOGICALS > D06 ANTIBIOTICS AND CHEMOTHERAPEUTICS FOR DERMATOLOGICAL USE > D06A ANTIBIOTICS FOR TOPICAL USE > D06AX Other antibiotics for topical use > D06AX15 Rifamycin
Anatomical Therapeutic Chemical (ATC) classification > J ANTIINFECTIVES FOR SYSTEMIC USE > J04 ANTIMYCOBACTERIALS > J04A DRUGS FOR TREATMENT OF TUBERCULOSIS > J04AB Antibiotics > J04AB03 Rifamycin
Anatomical Therapeutic Chemical (ATC) classification > S SENSORY ORGANS > S01 OPHTHALMOLOGICALS > S01A ANTIINFECTIVES > S01AA Antibiotics > S01AA16 Rifamycin
Anatomical Therapeutic Chemical (ATC) classification > S SENSORY ORGANS > S02 OTOLOGICALS > S02A ANTIINFECTIVES > S02AA Antiinfectives > S02AA12 Rifamycin
Drug groups > Antibacterial > DG01966  Antitubercular > DG01598  Rifamycin antibiotic > DG00640  Rifamycin
Antimicrobials > Antibacterials > Nucleic acid synthesis inhibitor > Rifamycin

Comment:
Rifamycin derivative
Same as: C12044
ATC code: A07AA13 D06AX15 J04AB03 S01AA16 S02AA12
Chemical structure group: DG00640

Cross-references:
CAS: 6998-60-3
PubChem: 17396720
ChEBI: 29673
LigandBox: D02549
NIKKAJI: J8.871D
